Type: complex
Organism: Homo sapiens

Curated causal relations that act on it:
- Oxytocin (Oxytocin-neurophysin 1 proprotein) up-regulates [this complex] (indirect).
  Evidence (PMID 33536967; Homo sapiens): OT inhibits corticotropin-releasing factor (CRF) mRNA expression at the hypothalamus, resulting in antistress and anti-anxiety effects  It has been demonstrated that the inhibitory effect of OT on CRF mRNA expression is not a direct one on CRF neurons. GABAergic neurons are present in the surroundings of the PVN (peri-PVN). These GABA-projecting neurons into the PVN inhibits CRF expression via GABAA receptors
- DGC (complex: DTNB, DMD, LAMA2, NOS1, CAV3, SGCG, SNTA1, SNTB2, SNTB1, DAG1, SGCB, SGCA, SGCD, SNTG1, SNTG2, DTNA) up-regulates the quantity of [this complex] by binding.
  Evidence (PMID 22626542; Homo sapiens, neuron, glial cell): In brain, the DGC is involved in the organisation of GABA(A) receptors (GABA(A)Rs) and aquaporin-4 (AQP4)-containing protein complexes in neurons and glia, respectively. DGC-like complexes function in the postsynaptic clustering and stabilisation of GABAARs in a subset of inhibitory GABAergic synapses.
- gamma-aminobutyric acid (small molecule) up-regulates the activity of [this complex] by chemical activation.
  Evidence (PMID 18790874; Homo sapiens; brain): Gamma-Aminobutyric acid (GABA1), the major inhibitory neurotransmitter in the brain, exerts its action via ionotropic GABAA and metabotropic GABAB receptors. GABAA receptors (GABAA-Rs) are the major inhibitory receptors in the central nervous system (CNS).
- hydrogencarbonate (small molecule) up-regulates the activity of [this complex] by chemical activation.
  Evidence (PMID 26136660; Homo sapiens, neuron): The raise in the intracellular bicarbonate concentration may augment the depolarizing efflux of bicarbonate upon activation of GABAA receptors; however, both transporters also extrude chloride and thereby increase the gradient for a hyperpolarizing chloride current.
- GABRA6 (Gamma-aminobutyric acid receptor subunit alpha-6) is a component of [this complex].
  Evidence (PMID 18790874; Homo sapiens, central nervous system; brain, See table 3 for identified complexes): The assembly of GABAA-R as heteropentamers produces complex subtype heterogeneity in structure, which is the major determinant of their pharmacological profile. Evidence is greatly in favor of a pentameric receptor and most GABAA-R subtypes are formed from two copies of a single alpha, two copies of a single beta, and one copy of another subunit, such as gamma, delta, or epsilon.
- GABRB2 (Gamma-aminobutyric acid receptor subunit beta-2) is a component of [this complex].
  Evidence (PMID 18790874; Homo sapiens, central nervous system; brain, See table 3 for identified complexes): The assembly of GABAA-R as heteropentamers produces complex subtype heterogeneity in structure, which is the major determinant of their pharmacological profile. Evidence is greatly in favor of a pentameric receptor and most GABAA-R subtypes are formed from two copies of a single alpha, two copies of a single beta, and one copy of another subunit, such as gamma, delta, or epsilon.
- GABRD (Gamma-aminobutyric acid receptor subunit delta) is a component of [this complex].
  Evidence (PMID 18790874; Homo sapiens, central nervous system; brain, See table 3 for identified complexes): The assembly of GABAA-R as heteropentamers produces complex subtype heterogeneity in structure, which is the major determinant of their pharmacological profile. Evidence is greatly in favor of a pentameric receptor and most GABAA-R subtypes are formed from two copies of a single alpha, two copies of a single beta, and one copy of another subunit, such as gamma, delta, or epsilon.

Regulated entity: GABA-A (a6-b2-d) receptor
Identifier: SIGNOR-C328
Members: GABRD, GABRB2, GABRA6